MNXR105873: Y+LAT2 Utilized transport

Reaction: L-proline [side 1] + L-lysine [side 2] + Na(+) [side 1] = L-proline [side 2] + L-lysine [side 1] + Na(+) [side 2]
Mass and charge balanced. Transport between compartments.
Compounds:
- L-proline (MNXM114; chebi:60039), C5H9NO2, charge 0, SMILES O=C([O-])[C@@H]1CCC[NH2+]1
- L-lysine (MNXM1364268; chebi:32551), C6H15N2O2, charge 1, SMILES [NH3+]CCCC[C@H]([NH3+])C(=O)[O-]
- Na(+) (MNXM27; chebi:29101), Na, charge 1, SMILES [Na+]

The same reaction in each source database:
- BiGG r1962 (Y+LAT2 Utilized transport): Sodium [cytosol] + L-Proline [cytosol] + L-Lysine [extracellular] = L-Lysine [cytosol] + Sodium [extracellular] + L-Proline [extracellular]
- VMH r1962: Sodium [extracellular] + L-lysine [cytosol] + L-proline [extracellular] => Sodium [cytosol] + L-lysine [extracellular] + L-proline [cytosol]
